Familial hyperlipidemia type 5
Homo sapiens pathway, WikiPathways WP5112
Classified as: disease pathway; familial hyperlipidemia; hyperlipoproteinemia type V; hepatocyte

Familial hyperlipidemias are classified according to the Fredrickson classification. Type V familial hyperlipidemia is also known as combined hyperlipidemia as it look like a combination of type I and type IV. In type V familial hyperlipidemia there is an increase in both chylomicrons and VLDL. Both of the lipoproteins are hydrolyzed by LPL. However, this is mainly caused by mutations in APOA5. APOA5 plays a role in stablizing the APOC2-LPL complex, which is needed to hydrolize VLDL and chylomicrons. Mutations in APOA5 would therefore lead to instability of this complex and less hydrolysis. Some cases have also shown a decrease in LPL itself, which was mostly linked to the VLDL increase.

Steps of the pathway (the order is not curated; it follows the arrows of the diagram):
1. Chylomicron is converted to HDL (PMID 32198194)
2. Chylomicron is converted to Chylomicron remnant (catalysed by LPL (itself stimulated by APOC2 (itself catalysed by APOA5)); PMID 32198194)
3. Chylomicron remnant leads to LRP1 (dashed line; transport; PMID 32198194)
4. Chylomicron remnant leads to LDLR (dashed line; transport; PMID 32198194)
5. LRP1 leads to (Cholesterol, Triglyceride, Phospholipid) (dashed line; transport; PMID 22461740, 32198194)
6. LDLR leads to (Cholesterol, Triglyceride, Phospholipid) (dashed line; transport; PMID 22461740, 32198194)
7. APOA5 leads to Chylomicron increase (PMID 12655414)
8. Chylomicron increase leads to Hyperlipoproteinemia type V
9. LMF1 stimulates LPL (catalysed by SEL1L; PMID 29100061)
10. LPL binds GPIHBP1 (PMID 29100061)
11. LPL leads to VLDL increase (PMID 12655414)
12. GPIHBP1 is converted to GPIHBP1:LPL complex (PMID 29100061)
13. VLDL increase leads to Hyperlipoproteinemia type V
14. Familial hyperlipidemia leads to Type V
15. Type V leads to Hyperlipoproteinemia type V
16. APOA5 leads to VLDL increase (PMID 12655414)
17. Cholesterol is converted to HDL (catalysed by LCAT; PMID 28766509)
18. HDL is converted to VLDL (catalysed by CETP; PMID 26247089, 23055695, 24426196)
19. HDL is converted to IDL (catalysed by CETP; PMID 26247089, 23055695, 24426196)
20. VLDL is converted to IDL (catalysed by GPIHBP1:LPL complex (itself stimulated by APOC2 (itself catalysed by APOA5)); PMID 26247089, 29100061)
21. VLDL is converted to HDL (catalysed by CETP; PMID 26247089, 23055695, 24426196)
22. IDL leads to LRP1 (dashed line; transport; PMID 31676439)
23. IDL is converted to LDL (catalysed by LIPC; PMID 26247089, 24426196)
24. IDL is converted to HDL (catalysed by CETP; PMID 26247089, 23055695, 24426196)
25. LDL leads to LDLR (dashed line; transport; PMID 31676439, 22461740)
26. Lipoprotein is converted to HDL (catalysed by APOA2:APOA4:APOA1:PLTP complex; PMID 30249788, 30333156, 28766509, 32120838, 31462513)

Gene products (15): SEL1L, APOA2, LRP1, APOA4, CETP, LIPC, APOA1, LCAT, LDLR, PLTP, LPL, LMF1, GPIHBP1, APOC2, APOA5

Small molecules: Chylomicron (Wikidata Q423126), Chylomicron remnant (Wikidata Q14890553), VLDL (CHEBI:39027), Cholesterol (CHEBI:16113), HDL (CHEBI:47775), LDL (CHEBI:47774), Lipoprotein (CHEBI:6495), IDL (CHEBI:132933), Triglyceride (CHEBI:17855), Phospholipid (CHEBI:16247)

Diagram labels: Hepatocyte; Legend; Gene/protein; Metabolite
References:
- Burnett JR et al. (1993) Familial Lipoprotein Lipase Deficiency . PMID 20301485
- Geller AS et al. (2018) Genetic and secondary causes of severe HDL deficiency and cardiovascular disease. J Lipid Res. PMID 30333156
- Wolska A et al. (2017) Apolipoprotein C-II: New findings related to genetics, biochemistry, and role in triglyceride metabolism. Atherosclerosis. PMID 29100061
- Todur SP et al. (2013) Association of CETP and LIPC Gene Polymorphisms with HDL and LDL Sub-fraction Levels in a Group of Indian Subjects: A Cross-Sectional Study. Indian J Clin Biochem. PMID 24426196
- Obinata H et al. (2019) Identification of ApoA4 as a sphingosine 1-phosphate chaperone in ApoM- and albumin-deficient mice. J Lipid Res. PMID 31462513
- Liu M et al. (2019) N-terminal mutation of apoA-I and interaction with ABCA1 reveal mechanisms of nascent HDL biogenesis. J Lipid Res. PMID 30249788
- Goldberg AS et al. (2012) Cholesteryl ester transfer protein inhibitors for dyslipidemia: focus on dalcetrapib. Drug Des Devel Ther. PMID 23055695
- Huang A et al. (2018) Sexually Dimorphic Regulation of EET Synthesis and Metabolism: Roles of Estrogen. Front Pharmacol. PMID 30420806
- Chait A et al. (2020) Remnants of the Triglyceride-Rich Lipoproteins, Diabetes, and Cardiovascular Disease. Diabetes. PMID 32198194
- Tosheska Trajkovska K et al. (2017) High-density lipoprotein metabolism and reverse cholesterol transport: strategies for raising HDL cholesterol. Anatol J Cardiol. PMID 28766509
- Boughanem H et al. (2020) Association between theAPOA2rs3813627 Single Nucleotide Polymorphism and HDL and APOA1 Levels Through BMI. Biomedicines. PMID 32120838
- Go GW et al. (2012) Low-density lipoprotein receptor (LDLR) family orchestrates cholesterol homeostasis. Yale J Biol Med. PMID 22461740
- Feingold KR (2000) Introduction to Lipids and Lipoproteins . PMID 26247089
- Lucero D et al. (2020) Interleukin 10 promotes macrophage uptake of HDL and LDL by stimulating fluid-phase endocytosis. Biochim Biophys Acta Mol Cell Biol Lipids. PMID 31676439
- Nagasaka H et al. (2003) Two cases with transient lipoprotein lipase (LPL) activity impairment: evidence for the possible involvement of an LPL inhibitor. Eur J Pediatr. PMID 12655414